Methylglyoxal degradation in Citrobacter koseri (strain ATCC BAA-895 / CDC 4225-83 / SGSC4696)

Class: Secondary metabolite metabolism

Sub-pathway: (R)-lactate from methylglyoxal
Step 2 of 2: Hydroxyacylglutathione hydrolase, gene gloB (CKO_02971), UniProt A8AKR2, EC 3.1.2.6
  an S-(2-hydroxyacyl)glutathione + H2O = a 2-hydroxy carboxylate + glutathione + H(+) [RHEA:21864]
  Cofactors: Zn(2+)
  Evidence for the pathway: by sequence model
